Organism: Homo sapiens
Category: Drug Action

Compounds and other labels in the diagram:
Ergosterol

Pathway: Ergosterol Drug Metabolism Action Pathway (SMP0143879)